a 2-hydroxy-3-methyl fatty acyl-CoA (cpd40045) in ModelSEED biochemistry

formula C25H37N7O18P3RS, charge -4; SMILES *C(C)C(O)C(=O)SCCNC(=O)CCNC(=O)[C@H](O)C(C)(C)COP(=O)([O-])OP(=O)([O-])OC[C@H]1O[C@@H](n2cnc3c(N)ncnc32)[C@H](O)[C@@H]1OP(=O)([O-])[O-]

Synonyms: 2-OH-3-Me-acyl-CoA(4-); 2-hydroxy-3-methylacyl-CoA tetraanion; 2-hydroxy-3-methylacyl-coenzyme A(4-)

ChEBI 58783

Formed in:
- O2 + 2-Oxoglutarate + a 3-methyl fatty acyl-CoA <=> CO2 + Succinate + a 2-hydroxy-3-methyl fatty acyl-CoA (rxn51838)
Consumed in:
- a 2-hydroxy-3-methyl fatty acyl-CoA <=> Formyl-CoA + a 2-methyl-branched fatty aldehyde (rxn49680)